Pathway: D-glycero-D-manno-heptose 7-phosphate biosynthesis
Organism: Geotalea uraniireducens (strain Rf4) (Geobacter uraniireducens)

Class: Carbohydrate biosynthesis

Sub-pathway: D-glycero-alpha-D-manno-heptose 7-phosphate and D-glycero-beta-D-manno-heptose 7-phosphate from sedoheptulose 7-phosphate
Step 1 of 1: Phosphoheptose isomerase, gene gmhA (Gura_2864), UniProt A5G5G9, EC 5.3.1.28
  2 D-sedoheptulose 7-phosphate = D-glycero-alpha-D-manno-heptose 7-phosphate + D-glycero-beta-D-manno-heptose 7-phosphate [RHEA:27489]
  Cofactors: Zn(2+)
  Location: Cytoplasm
  Evidence for the pathway: by sequence model
